fungal nitric oxide reductase
KEGG ortholog K15877
Symbol: CYP55
EC: 1.7.1.14

[Reactions catalysed]
- 2 Nitric oxide + NADH + H+ <=> Nitrous oxide + NAD+ + H2O (R02492)
- 2 Nitric oxide + NADPH + H+ <=> Nitrous oxide + NADP+ + H2O (R09446)
- Nitric oxide + Azide <=> Nitrous oxide + Nitrogen (R09808)
- Nitric oxide + Ammonia <=> Nitrous oxide + H2O (R09809)

[Pathways]
- Nitrogen metabolism (map00910)
- Metabolic pathways (map01100)
- Microbial metabolism in diverse environments (map01120)

[Functional classification]
- KEGG Orthology (KO) > Brite Hierarchies > Protein families: metabolism > Cytochrome P450
- Enzymes > 1. Oxidoreductases > 1.7  Acting on other nitrogenous compounds as donors > 1.7.1  With NAD+ or NADP+ as acceptor > 1.7.1.14  nitric oxide reductase [NAD(P)+, nitrous oxide-forming]
- Cytochrome P450 > Cytochrome P450, fungi type > CYP55 family

[Cross-references]
- GO: 0016966

[References]
- Kizawa H et al. Nucleotide sequence of the unique nitrate/nitrite-inducible cytochrome P-450 cDNA from Fusarium oxysporum. J Biol Chem 266:10632-7 (1991) PMID:2037602 [CYP55A1]
- Zhang L and Shoun H. Purification and functional analysis of fungal nitric oxide reductase cytochrome P450nor. Methods Enzymol 437:117-33 (2008) doi:10.1016/S0076-6879(07)37007-9
